(3E,5S)-3-[(2E,4E,8S,10E,12Z)-1-hydroxy-4,8-dimethyltetradeca-2,4,10,12-tetraen-1-ylidene]-5-[(4-hydroxyphenyl)methyl]pyrrolidine-2,4-dione (cpd39017) in ModelSEED biochemistry

formula C27H32NO4, charge -1; SMILES C/C=C\C=C\C[C@@H](C)CC/C=C(C)/C=C/C([O-])=C1\C(=O)N[C@@H](Cc2ccc(O)cc2)C1=O; InChIKey YSSAANFDQOSWCH-KTTQBTPYSA-M

Synonyms: (3E,5S)-3-[(2E,4E,8S,10E,12Z)-1-hydroxy-4,8-dimethyltetradeca-2,4,10,12-tetraen-1-ylidene]-5-[(4-hydroxyphenyl)methyl]pyrrolidine-2,4-dione(1-)

ChEBI 155890

Formed in:
- N-[(4E,6E,10S,12Z,14E)-6,10-dimethyl-3-oxohexadeca-4,6,12,14-tetraenoyl]-L-tyrosyl-[ACP] <=> H+ + ACP + (3E,5S)-3-[(2E,4E,8S,10E,12Z)-1-hydroxy-4,8-dimethyltetradeca-2,4,10,12-tetraen-1-ylidene]-5-[(4-hydroxyphenyl)methyl]pyrrolidine-2,4-dione (rxn55712)
Consumed in:
- O2 + (3E,5S)-3-[(2E,4E,8S,10E,12Z)-1-hydroxy-4,8-dimethyltetradeca-2,4,10,12-tetraen-1-ylidene]-5-[(4-hydroxyphenyl)methyl]pyrrolidine-2,4-dione + reduced [NADPH--hemoprotein reductase] <=> 2 H2O + 3-[(2E,4E,8S,10E,12Z)-4,8-dimethyltetradeca-2,4,10,12-tetraenoyl]-4-hydroxy-5-(4-hydroxyphenyl)-1,2-dihydropyridin-2-one + oxidized [NADPH--hemoprotein reductase] (rxn55713)